Kinetic measurements of one enzymatic reaction
Bos taurus: inositol-phosphate phosphatase (EC 3.1.3.25), IMPA1 (P20456). Source: Purification and properties of myo-inositol-1-phosphatase from bovine brain (PMID 2845918).
  forward direction; tissue brain; cofactor Mg2+; rate law Michaelis-Menten; pH 8, 37 °C; concentration(Mg2+) 0.002 M, Km(Propan-1-ol 2-phosphate) 0.015 M

Reaction: H2O + Propan-1-ol 2-phosphate <-> Phosphate + 1-Propanol (SABIO-RK)